Quercetin 3-sulfate (cpd00471) in ModelSEED biochemistry

formula C15H8O10S, charge -2, mass 381.0; SMILES O=c1c(OS(=O)(=O)[O-])c(-c2ccc(O)c(O)c2)oc2cc([O-])cc(O)c12; InChIKey DNAYVNOVGHZZLH-UHFFFAOYSA-L

Synonyms: 2-(3,4-dihydroxyphenyl)-5-hydroxy-7-oxido-4-oxo-4H-chromen-3-yl sulfate; quercetin 3-sulfate dianion

KEGG C00616; MetaCyc CPD-1822; ChEBI 58254

Formed in:
- Adenosine 3-5-bisphosphate + Quercetin 3,3'-bissulfate => 3-phosphoadenylylsulfate + Quercetin 3-sulfate (rxn01907, EC 2.8.2.26)
- Adenosine 3-5-bisphosphate + H+ + Quercetin 3,4'-bissulfate => 3-phosphoadenylylsulfate + Quercetin 3-sulfate (rxn01908, EC 2.8.2.27)
- 3-phosphoadenylylsulfate + 2 H+ + Quercetin <=> Quercetin 3-sulfate + PAP (rxn38845, EC 2.8.2.25)
Consumed in:
- Adenosine 3-5-bisphosphate + 2 H+ + Quercetin 3-sulfate => 3-phosphoadenylylsulfate + Quercetin (rxn01558, EC 2.8.2.25)